Regulon: IscR regulon
Organism: Shewanella sp MR-4
Source: RegPrecise 3
Regulator type: Transcription factor
Regulation mode: repressor
Size: 11 genes in 5 operons
Method: comparative genomics reconstruction; positions are relative to the first gene's start codon
Biological process: Iron-sulfur cluster biogenesis
Effector: Iron-sulfur cluster redox state
Regulator family: Rrf2
Regulator locus tag: Shewmr4_1738
Regulog: IscR - Shewanellaceae

Regulated operons:
Operon erpA
  Site: ATACTTGAACAAAATAGTCAGGTAA at -64 (score 5.8)
  erpA (Shewmr4_2889): ErpA, essential respiratory protein A / probable iron binding protein from the HesB_IscA_SufA family
Operon nfuA
  Site: AATTCTTACTAAAACACTCAGGTAT at -46 (score 5)
  nfuA (Shewmr4_3804): NfuA Fe-S protein maturation
Operon dnrN
  Site: ATGCCCGACTAATTTAGTCAGGATT at -90 (score 5.2)
  dnrN (Shewmr4_0398): Nitric oxide-dependent regulator DnrN or NorA
Operon iscR-iscS-iscU-iscA-hscB-hscA-fdx
  Sites: ATACTTGAGTATTTTACTAGGGTTT at -90 (score 5.6); ATACTTGACTGAATTACTCGGGTAT at -65 (score 6.4)
  iscR (Shewmr4_1738): Iron-sulfur cluster regulator IscR
  iscS (Shewmr4_1739): Cysteine desulfurase (EC 2.8.1.7), IscS subfamily
  iscU (Shewmr4_1740): Iron-sulfur cluster assembly scaffold protein IscU
  iscA (Shewmr4_1741): Iron binding protein IscA for iron-sulfur cluster assembly
  hscB (Shewmr4_1742): Chaperone protein HscB
  hscA (Shewmr4_1743): Chaperone protein HscA
  fdx (Shewmr4_1744): ferredoxin, 2Fe-2S type, ISC system
Operon ygbA
  Site: TTATCCGAGTGACAGACTAAGGTAT at -29 (score 4.4)
  ygbA (Shewmr4_3649): hypothetical protein involved in nitrosative stress
